ZBTB32: pathway-derived functional interactions
Reactome functional interaction network. Organism: Homo sapiens.

ZBTB32 is acted on by [expression control] CTCF, EP300, MEF2A, MEF2C, NFKB1, PAX5, SPI1, ZEB1.